References for The Chimeric Alpha-Peptide-Oligourea Foldamer-Chloride Channel (POF-CC) Family (TC 1.D.312)

Dutta, C., P. Krishnamurthy, D. Su, J. Li, S.H. Yoo, G.W. Collie, M. Pasco, J. Fan, M. Luo, M. Barboiu, G. Guichard, R.M. Kini, and P. Kumar. (2024). Innovative Self-Assembly of 15-Mer Chimeric α-Peptide-Oligourea Foldamers toward Cl-Selective Ion Channels. Small Sci 4: 2300352.